# The Molecule Against Microbes A (MamA) Family (TC 1.A.70)

Transporter Classification Database family. Class 1: Channels/Pores; subclass 1.A: α-Type Channels. 2 transport systems.

1.A.70.1.1  Channel-forming molecule against Microbes A (MamA) (81aas; 1TMS; n-terminal inside) (Fedders et al., 2008)Sea squirtMamA of Ciona intestinalis (B1PVV5)
  Substrates: molecule
  Protein: mama (B1PVV5) - MamA - Ciona intestinalis GN=mamA PE=4 SV=1 - 1 TMS - Virion membrane / Single-pass type I membrane protein
  PMIDs: 18598239

1.A.70.1.2  MamA homologue (81 aas and one TMS; 8% identical to MamA)
  Example: MamA homologue of Ciona intestinalis (XP_002127232) (198415263) [Sea squirt]
  Protein: B1PVV4 - Molecule against microbes A - Ciona intestinalis (Transparent sea squirt) - 1 TMS
  PMIDs: 18598239